LINC00973 (Homo sapiens): relations recorded in Comparative Toxicogenomics Database

LINC00973 is affected by S-(1,2-dichlorovinyl)-L-cysteine [PMID 35811015]; lipopolysaccharide [PMID 35811015]; methylparaben [PMID 31745603]; propofol [PMID 35238236].